Regulon: XCC4129 regulon
Organism: Xanthomonas axonopodis pv. citri str. 306
Source: RegPrecise 3
Regulator type: Transcription factor
Regulation mode: repressor
Size: 4 genes in 1 operons
Method: comparative genomics reconstruction; positions are relative to the first gene's start codon
Biological process: Sugar utilization
Regulator family: LacI
Regulator locus tag: XAC4272
Regulog: XCC4129 - Xanthomonadales

Regulated operons:
- XCC4129-ompA-omp-prnA. Site: TCATGTAAGCGCTTGCAGTT at -175 (score 6.5). Genes: XCC4129 (XAC4272): Transcriptional regulator, LacI family; ompA (XAC4273): OmpA-related protein; omp (XAC4274): Putative carbohydrate outer membrane transporter, TonB-dependent; prnA (XAC4275): tryptophan halogenase.
